Relations of Homo sapiens RUSC1 in Comparative Toxicogenomics Database, through Pathway Commons
This database curates links between chemicals and genes. Its gene-to-gene pairs are inferred by rule, often only because both genes are linked to the same chemical, so the cited papers may not show a direct effect.

RUSC1 has its expression controlled by INS [PMID 28628672].
RUSC1 is affected by 3-isobutyl-1-methyl-7H-xanthine [PMID 28628672]; 4,4'-sulfonyldiphenol [PMID 28628672]; CGP 52608 [PMID 28238834]; Delta(9)-tetrahydrocannabinol [PMID 29691375]; Resveratrol [PMID 23557933]; acrolein [PMID 32699268]; alpha-pinene [PMID 32699268]; benzo[a]pyrene [PMID 27901495]; cisplatin [PMID 27392435]; cyclosporin A [PMID 20106945, 25562108]; dexamethasone [PMID 28628672]; indometacin [PMID 28628672]; methyl methanesulfonate [PMID 23649840]; ozone [PMID 32699268]; valproic acid [PMID 17292431, 25979313]; volatile organic compound [PMID 32699268].
RUSC1 is in a complex with RORA.